Type: protein
Organism: Homo sapiens

Targets:
1. [this protein] up-regulates CoQ-cytochrome c reductase-Mitochondrial respiratory chain complex III (complex) (indirect). PMID 18628306
2. [this protein] up-regulates Cytochrome c oxidase-Mitochondrial respiratory chain complex IV (complex) (indirect). PMID 18628306
3. [this protein] up-regulates Mitochondrial_biogenesis (phenotype) (indirect). PMID 18628306
4. [this protein] up-regulates NADH-ubiquinone oxidoreductase-Mitochondrial respiratory chain complex I (complex) (indirect). PMID 18628306
5. [this protein] up-regulates the quantity of calcium(2+) (small molecule) by relocalization. PMID 29123128
6. [this protein] up-regulates the quantity of potassium(1+) (small molecule) by relocalization. PMID 29123128

Regulator: LETM1
Identifier: O95202
Protein name: Mitochondrial proton/calcium exchanger protein